Organism: Homo sapiens

Regulation collected from pathway and interaction resources:
- Signalling regulators without a cited paper, each activates [this gene product]: DIAPH1, DIAPH2 [Wang]

Intercellular roles and location: intracellular

Target: PFN4
Identifier: Q8NHR9
Protein name: Profilin-4